Organism: Tropheryma whipplei (strain TW08/27) (Whipple's bacillus)

Member: Phosphatidylglycerol--prolipoprotein diacylglyceryl transferase, gene lgt (TW463), UniProt Q83HQ2, EC 2.5.1.145
  L-cysteinyl-[prolipoprotein] + a 1,2-diacyl-sn-glycero-3-phospho-(1'-sn-glycerol) = an S-1,2-diacyl-sn-glyceryl-L-cysteinyl-[prolipoprotein] + sn-glycerol 1-phosphate + H(+) [RHEA:56712]
  Location: Cell membrane; Multi-pass membrane protein
  Function: Catalyzes the transfer of the diacylglyceryl group from phosphatidylglycerol to the sulfhydryl group of the N-terminal cysteine of a prolipoprotein, the first step in the formation of mature lipoproteins.
  Evidence for the pathway: by sequence model

Pathway: lipoprotein biosynthesis (diacylglyceryl transfer) (protein modification) in Tropheryma whipplei (strain TW08/27) (Whipple's bacillus).
